Organism: Shigella boydii serotype 4 (strain Sb227)

Sub-pathway: UDP-4-deoxy-4-formamido-beta-L-arabinose from UDP-alpha-D-glucuronate
Step 1 of 3: Bifunctional polymyxin resistance protein ArnA, gene arnA (SBO_2292), UniProt Q31YK2, EC 2.1.2.13, 1.1.1.305
  UDP-alpha-D-glucuronate + NAD(+) = UDP-beta-L-threo-pentopyranos-4-ulose + CO2 + NADH [RHEA:24702]
  UDP-4-amino-4-deoxy-beta-L-arabinose + (6R)-10-formyltetrahydrofolate = UDP-4-deoxy-4-formamido-beta-L-arabinose + (6S)-5,6,7,8-tetrahydrofolate + H(+) [RHEA:24706]
  Function: Bifunctional enzyme that catalyzes the oxidative decarboxylation of UDP-glucuronic acid (UDP-GlcUA) to UDP-4-keto-arabinose (UDP-Ara4O) and the addition of a formyl group to UDP-4-amino-4-deoxy-L-arabinose (UDP-L-Ara4N) to form UDP-L-4-formamido-arabinose (UDP-L-Ara4FN). The modified arabinose is attached to lipid A and is required for resistance to polymyxin and cationic antimicrobial peptides.
  Evidence for the pathway: by sequence model
Step 2 of 3: UDP-4-amino-4-deoxy-L-arabinose--oxoglutarate aminotransferase, gene arnB (SBO_2290), UniProt Q31YK4, EC 2.6.1.87
  UDP-4-amino-4-deoxy-beta-L-arabinose + 2-oxoglutarate = UDP-beta-L-threo-pentopyranos-4-ulose + L-glutamate [RHEA:24710]
  Cofactors: pyridoxal 5'-phosphate
  Function: Catalyzes the conversion of UDP-4-keto-arabinose (UDP-Ara4O) to UDP-4-amino-4-deoxy-L-arabinose (UDP-L-Ara4N). The modified arabinose is attached to lipid A and is required for resistance to polymyxin and cationic antimicrobial peptides.
  Evidence for the pathway: by sequence model
Step 3 of 3: Bifunctional polymyxin resistance protein ArnA, gene arnA (SBO_2292), UniProt Q31YK2, EC 2.1.2.13, 1.1.1.305
  UDP-alpha-D-glucuronate + NAD(+) = UDP-beta-L-threo-pentopyranos-4-ulose + CO2 + NADH [RHEA:24702]
  UDP-4-amino-4-deoxy-beta-L-arabinose + (6R)-10-formyltetrahydrofolate = UDP-4-deoxy-4-formamido-beta-L-arabinose + (6S)-5,6,7,8-tetrahydrofolate + H(+) [RHEA:24706]
  Evidence for the pathway: by sequence model

Pathway: UDP-4-deoxy-4-formamido-beta-L-arabinose biosynthesis (nucleotide-sugar biosynthesis) in Shigella boydii serotype 4 (strain Sb227).
